BgaR - Streptomycetaceae
Streptomycetaceae, RegPrecise 3

Biological process: Galactosides utilization
Effector: Beta-galactosides
Regulator family: LacI
Regulator type: Transcription factor
Regulation mode: repressor
Genomes: Streptomyces coelicolor A3(2) (6 genes); Streptomyces avermitilis MA-4680 (6 genes); Streptomyces scabiei 87.22 (2 genes)
Most common sites: AGATGTTTACGTAAACATAA, TTATGTTTACGTAAACATCT, GGATGTTTACGTAAACATCC, TCATGTTTACGTAAACATCA, TGATGTTTACGTAAACATGA

Regulated gene orthologs, most conserved first:
- gal6 (Endo-beta-1,6-galactanase): 3 of 3 genomes (SCO7406, SAV_1026, SCAB_43661)
- bgaR (Putative transcriptional regulator for beta-galactosides utilization, LacI family): 3 of 3 genomes (SCO7411, SAV_1031, SCAB_43681)
- bgaZ (Putative beta-galactoside ABC transport system, permease component 1): 2 of 3 genomes (SCO7410, SAV_1030)
- bgaY (Putative beta-galactoside ABC transport system, permease component 2): 2 of 3 genomes (SCO7409, SAV_1029)
- bgaX (Putative beta-galactoside ABC transport system, periplasmic component): 2 of 3 genomes (SCO7408, SAV_1028)
- bgaB (Beta-galactosidase (EC 3.2.1.23)): 2 of 3 genomes (SCO7407, SAV_1027)
